3-dehydroquinate synthase (gene AROB, UniProt Q8DYU5, HMDBP12874); also called DHQS

Organism: Streptococcus agalactiae 2603V/R
EC: 4.2.3.4
Specific function: Catalyzes the conversion of 3-deoxy-D-arabino-heptulosonate 7-phosphate (DAHP) to dehydroquinate (DHQ).
Domains: DHQ_synthase (PF01761)

Associated metabolites
D-Erythrose

Pathways
Biosynthesis of amino acids (map01230); Biosynthesis of secondary metabolites (map01110); chorismate biosynthesis; Phenylalanine, tyrosine and tryptophan biosynthesis (map00400)

Gene Ontology
Biological process: cellular amino acid biosynthetic process; aromatic amino acid family biosynthetic process; chorismate biosynthetic process
Cellular component: cytoplasm
Molecular function: nucleotide binding; metal ion binding; 3-dehydroquinate synthase activity

References
PMID 12200547